ModelSEED biochemistry: compounds

Clerodin (cpd05971): formula C24H34O7, charge 0, mass 434.0; SMILES CC(=O)OC[C@@]12[C@@H](OC(C)=O)C[C@@H](C)[C@](C)([C@@H]3C[C@H]4C=CO[C@H]4O3)[C@H]1CCC[C@]21CO1; InChIKey CNIWQELMLPUFOS-NVSXQWMQSA-N; synonyms 3-Deoxycaryoptinol; KEGG C09075
Coleonol (cpd05972): formula C22H34O7, charge 0, mass 410.0; SMILES C=C[C@@]1(C)CC(=O)[C@]2(O)[C@@]3(C)[C@@H](O)CCC(C)(C)[C@@H]3[C@H](O)[C@H](OC(C)=O)[C@@]2(C)O1; InChIKey OHCQJHSOBUTRHG-KGGHGJDLSA-N; synonyms Colforsin; Forskolin; forskolin; KEGG C09076; MetaCyc CPD-23990
Columbin (cpd05973): formula C20H22O6, charge 0, mass 358.0; SMILES C[C@@]12C[C@@H](c3ccoc3)OC(=O)[C@@H]1CC[C@]1(C)[C@H]2[C@H]2C=C[C@]1(O)C(=O)O2; InChIKey AALLCALQGXXWNA-QJNFORGASA-N; KEGG C09077
Cotylenin F (cpd05974): formula C33H54O11, charge 0, mass 626.0; SMILES COC[C@H]1O[C@H](O[C@@H]2C3=C(C(C)C)CC[C@]3(C)/C=C3\[C@@H](CC[C@]3(O)COC)[C@@H](C)[C@H]2O)[C@H](O)[C@@H](O)[C@@H]1OC(C)(CO)[C@@H]1CO1; InChIKey ZLOOJZZIGCIITD-RTZQVEJRSA-N; KEGG C09078
Cyathin A3 (cpd05975): formula C20H30O3, charge 0, mass 318.0; SMILES CC(C)C1=C2[C@H]3C[C@@H](O)C(CO)=CC(=O)[C@]3(C)CC[C@@]2(C)CC1; InChIKey RGROGZCBGZBCAG-XNFNUYLZSA-N; KEGG C09079
Daphnetoxin (cpd05976): formula C27H30O8, charge 0, mass 482.0; SMILES C=C(C)[C@]12C[C@@H](C)[C@@]34OC(c5ccccc5)(O[C@@H]1[C@@H]3[C@@H]1O[C@]1(CO)[C@@H](O)[C@]1(O)C(=O)C(C)=C[C@H]14)O2; InChIKey LGEROVMQYFTBDI-CDBNQIKXSA-N; KEGG C09080
7beta,12alpha-Dihydroxykaurenolide (cpd05977): formula C20H28O4, charge 0, mass 332.0; SMILES C=C1C[C@]23C[C@H]1[C@@H](O)C[C@H]2[C@]1(C)CCC[C@@]2(C)C(=O)O[C@@H]([C@@H]3O)[C@@H]12; InChIKey OSYJLXUUZYSFTC-OTFYASLDSA-N; KEGG C09081
Borreverine (cpd05978): formula C32H42N4, charge 2, mass 481.0; SMILES C[NH2+]CCc1c([C@@H]2[C@@H]3[C@H](C=C(C)CC3(C)C)[C@]34Nc5ccccc5[C@]23CC[NH+]4C)[nH]c2ccccc12; InChIKey PHMBUGRSZKDHNS-QGEDZZHQSA-P; KEGG C09082
Brevicolline (cpd05979): formula C17H20N3, charge 1, mass 265.0; SMILES Cc1ncc([C@@H]2CCC[NH+]2C)c2c1[nH]c1ccccc12; InChIKey DIZAFWUMCZPYGF-HNNXBMFYSA-O; KEGG C09083
Brucine (cpd05980): formula C23H27N2O4, charge 1, mass 394.0; SMILES COc1cc2c(cc1OC)[C@@]13CC[NH+]4CC5=CCO[C@H]6CC(=O)N2[C@H]1[C@H]6[C@H]5C[C@H]43; InChIKey RRKTZKIUPZVBMF-IBTVXLQLSA-O; KEGG C09084; MetaCyc CPD-24093
Calebassone (cpd05981): formula C40H48N4O2, charge 2, mass 616.0; SMILES C/C=C1/C[N@+]2(C)CC[C@@]34c5ccccc5N5[C@H]6[C@@H]([C@@H]([C@H]1C[C@@H]32)[C@]54O)N1c2ccccc2[C@]23CC[N@@+]4(C)C/C(=C/C)[C@H](C[C@@H]24)[C@H]6[C@]13O; InChIKey HVWCEUHZKLPKRE-VBHUBWESSA-N; synonyms C-Calebassine; KEGG C09085
Diterpenoid EF-D (cpd05982): formula C27H38O7, charge 0, mass 474.0; SMILES CCC(C)C(=O)O[C@@]12C[C@@H](C)[C@@]3(O)[C@@H](C=C(COC(C)=O)C[C@]4(O)C(=O)C(C)=C[C@@H]34)[C@@H]1C2(C)C; InChIKey QOSLYAARSBMQOF-NBJLYKDOSA-N; synonyms 12-Deoxy-phorbol-13-alpha-methylbutyrate-20-acetate; KEGG C09086
Diterpenoid SP-II (cpd05983): formula C20H31O4, charge -1, mass 335.0; SMILES C[C@@]12CCC[C@@](C)(C(=O)[O-])[C@H]1CC[C@@]13C[C@@H](CC[C@H]12)[C@@](O)(CO)C3; InChIKey MRBLTWPEPGRXQN-INIPNLRTSA-M; KEGG C09087
Callichiline (cpd05984): formula C42H50N4O5, charge 2, mass 688.0; SMILES COC(=O)C1=C2Nc3ccccc3[C@@]23CC[NH+]2C[C@]4(C[C@@H]5C[C@]67CCO[C@H]6CC[NH+]6CC[C@]48c4cccc(OC)c4N[C@]58[C@@H]67)[C@@H]4OCC[C@]4(C1)[C@H]23; InChIKey AXSFWIGDSYMZQJ-JSVKVMEJSA-P; KEGG C09088
Elaeagnine (cpd05985): formula C12H15N2, charge 1, mass 186.0; SMILES C[C@H]1[NH2+]CCc2c1[nH]c1ccccc21; InChIKey LPIJOZBIVDCQTE-MRVPVSSYSA-O; synonyms Calligonine; Tetrahydroharman; KEGG C09089; reaction: Tryptamine => Elaeagnine (rxn15739)
Enmein (cpd05986): formula C20H26O6, charge 0, mass 362.0; SMILES C=C1C(=O)[C@]23C[C@H]1CC[C@H]2[C@@]12CO[C@@H](O)[C@@H]1C(C)(C)[C@@H](O)C[C@@H]2OC3=O; InChIKey MQOJPNKACWKUGI-CDKPERABSA-N; KEGG C09090
Euphorbia factor Ti2 (cpd05987): formula C32H42O7, charge 0, mass 538.0; SMILES CCC/C=C/C=C/C=C\C(=O)O[C@@]12[C@H](OC(C)=O)[C@@H](C)[C@]3(O)[C@@H]4C=C(C)C(=O)[C@H]4CC(CO)=C[C@H]3[C@@H]1C2(C)C; InChIKey HZIPPZZEKIZPCY-PYANXVGJSA-N; KEGG C09091
Fusicoccin H (cpd05989): formula C26H42O8, charge 0, mass 482.0; SMILES CC(C)C1=C2[C@@H](O[C@H]3O[C@H](CO)[C@@H](O)[C@H](O)[C@H]3O)[C@H](O)[C@H](C)[C@@H]3CC[C@H](CO)/C3=C/[C@@]2(C)CC1; InChIKey FQPATHNUIPAADA-BXJVKJQWSA-N; KEGG C09093
Gnidicin (cpd05991): formula C36H36O10, charge 0, mass 628.0; SMILES C=C(C)[C@@]12OC3(c4ccccc4)O[C@@H]1[C@@H]1[C@@H]4O[C@]4(CO)[C@@H](O)[C@]4(O)C(=O)C(C)=C[C@H]4[C@@]1(O3)[C@H](C)[C@H]2OC(=O)/C=C/c1ccccc1; InChIKey OTTFLYUONKAFGT-OYSGWTEZSA-N; KEGG C09095
Gnididin (cpd05992): formula C37H44O10, charge 0, mass 648.0; SMILES C=C(C)[C@@]12OC3(c4ccccc4)O[C@@H]1[C@@H]1[C@@H]4O[C@]4(CO)[C@@H](O)[C@]4(O)C(=O)C(C)=C[C@H]4[C@@]1(O3)[C@H](C)[C@H]2OC(=O)/C=C/C=C/CCCCC; InChIKey OBYWPUMYSJSSFH-GCWWINTLSA-N; KEGG C09096
Calycanthidine (cpd05993): formula C23H29N4, charge 1, mass 360.0; SMILES CN1CC[C@]2([C@]34CC[NH+](C)[C@H]3N(C)c3ccccc34)c3ccccc3N[C@H]12; InChIKey GSQUXSFTXJRLQJ-LDVJMBRRSA-O; KEGG C09097
Canthin-6-one (cpd05994): formula C14H8N2O, charge 0, mass 220.0; SMILES O=c1ccc2nccc3c4ccccc4n1c23; InChIKey ZERVJPYNQLONEK-UHFFFAOYSA-N; synonyms 6H-Indolo(3,2,1-de)(1,5)naphthyridin-6-one; KEGG C09098
Caracurine V (cpd05996): formula C38H42N4O2, charge 2, mass 584.0; SMILES C1=C2C[NH+]3CC[C@]45c6ccccc6N6[C@@H]7OCC=C8C[NH+]9CC[C@]%10%11c%12ccccc%12N([C@H](OC1)[C@@H]([C@H]64)[C@H]2C[C@H]35)[C@H]%10[C@H]7[C@H]8C[C@H]9%11; InChIKey CIRUUTNLDXXBKU-HCKBHOMASA-P; KEGG C09100
Gnididilatin (cpd05997): formula C37H48O10, charge 0, mass 652.0; SMILES C=C(C)[C@@]12OC3(CCCCCCCCC)O[C@@H]1[C@@H]1[C@@H]4O[C@]4(CO)[C@@H](O)[C@]4(O)C(=O)C(C)=C[C@H]4[C@@]1(O3)[C@H](C)[C@H]2OC(=O)c1ccccc1; InChIKey MAKBJYBPYTYDBJ-OMLIOTFFSA-N; KEGG C09101
Gniditrin (cpd05998): formula C37H42O10, charge 0, mass 646.0; SMILES C=C(C)[C@@]12OC3(c4ccccc4)O[C@@H]1[C@@H]1[C@@H]4O[C@]4(CO)[C@@H](O)[C@]4(O)C(=O)C(C)=C[C@H]4[C@@]1(O3)[C@H](C)[C@H]2OC(=O)/C=C/C=C/C=C/CCC; InChIKey NEIGQRKMHFDLTK-YUPNYMRISA-N; KEGG C09102
Grayanotoxin I (cpd05999): formula C22H36O7, charge 0, mass 412.0; SMILES CC(=O)O[C@H]1[C@H]2CC[C@H]3[C@@](C)(O)[C@@H]4C[C@H](O)C(C)(C)[C@@]4(O)[C@H](O)C[C@@]13C[C@@]2(C)O; InChIKey NXCYBYJXCJWMRY-XNELDADBSA-N; synonyms Rhodotoxine; KEGG C09103
Hallactone A (cpd06000): formula C19H22O6, charge 0, mass 346.0; SMILES CC(C)c1oc(=O)cc2c1C[C@H]1OC(=O)[C@@]3(C)[C@@H](O)[C@@H]4O[C@@H]4[C@@]2(C)[C@@H]13; InChIKey WXJASYTWXBVSQZ-UOMNFSLCSA-N; KEGG C09104
Hallactone B (cpd06001): formula C20H24O9S, charge 0, mass 440.0; SMILES C[C@]12C(=O)O[C@@H]3[C@H]4O[C@@]45C(=CC(=O)O[C@@H]5[C@@](C)(O)CS(C)(=O)=O)[C@@](C)(C[C@@H]4O[C@@H]41)[C@@H]32; InChIKey AVQGMZMZZORTNF-KTFIAZJISA-N; KEGG C09105
Carapanaubine (cpd06002): formula C23H29N2O6, charge 1, mass 428.0; SMILES COC(=O)C1=CO[C@@H](C)[C@@H]2C[NH+]3CC[C@]4(C(=O)Nc5cc(OC)c(OC)cc54)[C@@H]3C[C@H]12; InChIKey QIZNWMMOECVGAP-GHTUMPRVSA-O; KEGG C09106
Huratoxin (cpd06004): formula C34H48O8, charge 0, mass 584.0; SMILES C=C(C)[C@]12C[C@@H](C)[C@@]34OC(/C=C/C=C/CCCCCCCCC)(O[C@@H]1[C@@H]3[C@@H]1O[C@]1(CO)[C@@H](O)[C@]1(O)C(=O)C(C)=C[C@H]14)O2; InChIKey VWGORPXMXKBHER-GPLJIMSFSA-N; KEGG C09108
Hymatoxin A (cpd06005): formula C20H29O7S, charge -1, mass 413.0; SMILES C[C@]1(CCOS(=O)(=O)[O-])CC[C@@]2(O)C(=C[C@H]3OC(=O)[C@@]4(C)CCC[C@@]2(C)[C@@H]34)C1; InChIKey ITEVFNFZADKMQH-QBUATURESA-M; KEGG C09109
Ineketone (cpd06006): formula C20H30O3, charge 0, mass 318.0; SMILES C=C[C@@]1(C)C=C2C(=O)C[C@@]3(O)[C@@H](CCCC3(C)C)[C@]2(C)[C@@H](O)C1; InChIKey BWRPYSJNBVBIRP-FLFBIERCSA-N; KEGG C09110
Inflexin (cpd06007): formula C24H32O7, charge 0, mass 432.0; SMILES C=C1C(=O)[C@@]23CC(=O)[C@@H]4C(C)(C)[C@@H](OC(C)=O)C[C@@H](OC(C)=O)[C@@]4(C)[C@@H]2[C@H](O)C[C@@H]1C3; InChIKey YVMIOJMVICZZJA-UIZRKYKGSA-N; synonyms 3beta,11beta-Diacetoxy-1alpha-hydroxykaura-16-ene-6,15-dione; KEGG C09111
Ingenol (cpd06008): formula C20H28O5, charge 0, mass 348.0; SMILES CC1=C[C@]23C(=O)[C@@H](C=C(CO)[C@@H](O)[C@]2(O)[C@H]1O)[C@H]1[C@@H](C[C@H]3C)C1(C)C; InChIKey VEBVPUXQAPLADL-POYOOMFHSA-N; KEGG C09112
Ingenol 3,20-dibenzoate (cpd06009): formula C34H36O7, charge 0, mass 556.0; SMILES CC1=C[C@]23C(=O)[C@@H](C=C(COC(=O)c4ccccc4)[C@@H](O)[C@]2(O)[C@H]1OC(=O)c1ccccc1)[C@H]1[C@@H](C[C@H]3C)C1(C)C; InChIKey GIMKEHNOTHXONN-NXBFFCPZSA-N; KEGG C09113
Inumakilactone A glycoside (cpd06010): formula C24H30O13, charge 0, mass 526.0; SMILES C[C@H](O[C@@H]1O[C@H](CO)[C@@H](O)[C@H](O)[C@H]1O)[C@H]1OC(=O)C=C2[C@]3(C)[C@H]4[C@H](OC(=O)[C@@]4(C)[C@@H](O)[C@H]4O[C@H]43)[C@H]3O[C@@]231; InChIKey QGWDZDZECYBAPW-KPCMHIKZSA-N; KEGG C09114
Isodomedin (cpd06011): formula C22H32O6, charge 0, mass 392.0; SMILES C=C1C(=O)[C@@]23[C@H](O)C[C@@H]4C(C)(C)[C@@H](OC(C)=O)C[C@H](O)[C@@]4(C)[C@@H]2CC[C@@H]1[C@H]3O; InChIKey DHKJGTMHEVCMKJ-NWWLGSBGSA-N; KEGG C09115
Archangelicin (cpd06012): formula C24H26O7, charge 0, mass 426.0; SMILES C/C=C(/C)C(=O)O[C@@H]1c2c(ccc3ccc(=O)oc23)OC1C(C)(C)OC(=O)/C(C)=C\C; InChIKey RVGGCRQPGKFZDS-OGYNRYKTSA-N; KEGG C09116
Isodonal (cpd06013): formula C22H28O7, charge 0, mass 404.0; SMILES C=C1C(=O)[C@]23C[C@H]1C[C@H](O)[C@H]2[C@]1(COC(C)=O)[C@H](CCC(C)(C)[C@H]1C=O)OC3=O; InChIKey QKDLQFSLLCQTOH-MVVUPFSZSA-N; KEGG C09117
Jatrophatrione (cpd06015): formula C20H26O3, charge 0, mass 314.0; SMILES C/C1=C/C2=C[C@H](C)C[C@@H]2C(=O)[C@]2(C)C(=O)CC(C)(C)[C@H]2CC1=O; InChIKey TYBGBKQPLBAYQG-CJIMKZOCSA-N; KEGG C09119
Jatrophone (cpd06016): formula C20H24O3, charge 0, mass 312.0; SMILES CC1=C2CC(C)(C)/C=C/C(=O)/C(C)=C\C3=C[C@H](C)C[C@]3(O2)C1=O; InChIKey MJNNONLDVCCGCA-ZQHAHMAHSA-N; KEGG C09120
Jodrellin A (cpd06017): formula C24H32O8, charge 0, mass 390.0; SMILES CC(=O)O[C@H]1O[C@@H]2C[C@H]3C1([C@@H](OC(C)=O)C[C@@H](C)[C@]3(C)[C@@H]1C[C@H]3C=CO[C@H]3O1)[C@@]1(CO1)C2; InChIKey CEUOLEQPGHORRY-HKIGURNISA-N; KEGG C09121
Kansuinine B (cpd06018): formula C38H42O14, charge 0, mass 722.0; SMILES C=C1[C@H](OC(=O)c2ccccc2)[C@H]2[C@@H](OC(C)=O)[C@](C)(O)[C@H](O)[C@]2(OC(C)=O)C(=O)[C@@H](C)[C@@H]2O[C@H]2C(C)(C)C(=O)[C@H](O)[C@H]1OC(=O)c1ccccc1; InChIKey JFOILMZFESGPDU-GXRLDEOZSA-N; KEGG C09122
Athamantin (cpd06019): formula C24H30O7, charge 0, mass 430.0; SMILES CC(C)CC(=O)O[C@@H]1c2c(ccc3ccc(=O)oc23)O[C@@H]1C(C)(C)OC(=O)CC(C)C; InChIKey KPLBOWKEQXYXSD-PKTZIBPZSA-N; KEGG C09123
2-Ketoepimanool (cpd06020): formula C20H32O2, charge 0, mass 304.0; SMILES C=CC(C)(O)CC[C@H]1C(=C)CC[C@H]2C(C)(C)CC(=O)C[C@]12C; InChIKey UPIJHQOLJKUYGG-RAUXBKROSA-N; KEGG C09124
Lathyrol (cpd06021): formula C20H30O4, charge 0, mass 334.0; SMILES C=C1CC[C@H]2[C@@H](/C=C(\C)C(=O)[C@@]3(O)C[C@H](C)[C@H](O)[C@@H]3[C@@H]1O)C2(C)C; InChIKey SDBITTRHSROXCY-OKFBFAQVSA-N; KEGG C09125
Mancinellin (cpd06023): formula C36H52O8, charge 0, mass 612.0; SMILES CCCCCCCCC/C=C/C=C/C=C/C(=O)O[C@@]12C[C@@H](C)[C@@]3(O)[C@H]([C@@H]1C2(C)C)[C@@H]1O[C@]1(CO)[C@@H](O)[C@]1(O)C(=O)C(C)=C[C@H]13; InChIKey NEZVVESVXBEHTR-YYHKZOSKSA-N; KEGG C09127
Marrubiin (cpd06024): formula C20H28O4, charge 0, mass 332.0; SMILES C[C@@H]1C[C@H]2OC(=O)[C@@]3(C)CCC[C@@](C)([C@@H]23)[C@@]1(O)CCc1ccoc1; InChIKey HQLLRHCTVDVUJB-OBHOOXMTSA-N; KEGG C09128; MetaCyc CPD-20439
Catharine (cpd06025): formula C46H55N4O10, charge 1, mass 822.0; SMILES CC/C1=C/N(C=O)CCc2c([nH]c3ccccc23)[C@@](C(=O)OC)(c2cc3c(cc2OC)N(C)[C@H]2[C@@](O)(C(=O)OC)[C@H](OC(C)=O)[C@]4(CC)C=CC[NH+]5CC[C@]32[C@@H]54)CC(=O)C1; InChIKey KLFYPJRLOIHTCM-CIJHUGPSSA-O; KEGG C09129
Ceceline (cpd06026): formula C19H16N2O2, charge 0, mass 304.0; SMILES COc1ccc2[nH]c3c(Cc4ccc(O)cc4)nccc3c2c1; InChIKey BHOQLEQHXKFSAO-UHFFFAOYSA-N; KEGG C09130
Chanoclavine-I (cpd06027): formula C16H21N2O, charge 1, mass 257.0; SMILES C[NH2+][C@@H]1Cc2c[nH]c3cccc(c23)[C@H]1/C=C(\C)CO; InChIKey SAHHMCVYMGARBT-HEESEWQSSA-O; synonyms (4R,5R)-5-[(1E)-3-hydroxy-2-methylprop-1-en-1-yl]-N-methyl-1,3,4,5-tetrahydrobenzo[cd]indol-4-aminium; KEGG C09131; ChEBI 72949; reaction: NAD + Chanoclavine-I <=> NADH + H+ + Chanoclavine-I aldehyde (rxn40023)
Mascaroside (cpd06028): formula C26H36O11, charge 0, mass 524.0; SMILES C[C@@]12CC(=O)c3occc3[C@H]1CC[C@@]13C[C@@H](C[C@H](O)[C@@H]21)[C@@](O)(CO[C@@H]1O[C@H](CO)[C@@H](O)[C@H](O)[C@H]1O)[C@@H]3O; InChIKey SJBDVPKAXKLGPV-UKNYEQEFSA-N; KEGG C09132